RHEA:65320: chrodrimanin E + 2-oxoglutarate + O2 = chrodrimanin A + succinate + CO2

Participants:
- chrodrimanin E: CHEBI:156417; formula C25H30O6, charge 0; SMILES C[C@@H]1Cc2c3c(cc(O)c2C(=O)O1)O[C@@]1(C)[C@@H](O)C[C@H]2C(C)(C)C(=O)C=C[C@]2(C)[C@@H]1C3
- 2-oxoglutarate [2-oxoglutarate(2−)]: CHEBI:16810; formula C5H4O5, charge -2; SMILES O=C([O-])CCC(=O)C(=O)[O-]
- O2 [dioxygen]: CHEBI:15379; formula O2, charge 0; SMILES O=O
- chrodrimanin A: CHEBI:156418; formula C25H30O7, charge 0; SMILES C[C@H]1OC(=O)c2c(O)cc3c(c2[C@H]1O)C[C@H]1[C@@]2(C)C=CC(=O)C(C)(C)[C@@H]2C[C@H](O)[C@]1(C)O3
- succinate [succinate(2−)]: CHEBI:30031; formula C4H4O4, charge -2; SMILES O=C([O-])CCC(=O)[O-]
- CO2 [carbon dioxide]: CHEBI:16526; formula CO2, charge 0; SMILES O=C=O
Reaction SMILES (left to right): [H][C@@]12CC3=C4C[C@@H](C)OC(=O)C4=C(O)C=C3O[C@@]1(C)[C@@H](O)C[C@@]1([H])C(C)(C)C(=O)C=C[C@]21C.O=C([O-])CCC(=O)C(=O)[O-].O=O>>[H][C@@]12CC3=C4C(=C(O)C=C3O[C@@]1(C)[C@@H](O)C[C@@]1([H])C(C)(C)C(=O)C=C[C@]21C)C(=O)O[C@H](C)[C@@H]4O.O=C([O-])CCC(=O)[O-].O=C=O
Status: approved, chemically balanced.

Enzymes curated in Swiss-Prot (1 proteins, 1 organisms):
- Talaromyces verruculosus (Penicillium verruculosum): cdmD, Dioxygenase cdmD (A0A3G9GR23; physiological direction left-to-right; experimental; PMID:30417647)

Literature: PMID:30417647
